iWFL_1372: Glyoxylate Metabolism
Organism: Escherichia coli W
4 reactions and 4 genes.

1. Glyoxalate carboligase, EC 4.1.1.47
   2 Glyoxylate + H+ → 2-Hydroxy-3-oxopropanoate + CO2  (cytosol)
   Genes: gcl

2. Glycerate kinase, EC 2.7.1.31
   ATP + (R)-Glycerate → 3-Phospho-D-glycerate + ADP + H+  (cytosol)
   Genes: glxK

3. Glycolate dehydrogenase (NAD), EC 1.1.1.79, 1.1.1.26, 1.1.1.29
   Glyoxylate + H+ + Nicotinamide adenine dinucleotide - reduced → Glycolate + Nicotinamide adenine dinucleotide  (cytosol)
   Genes: ghrB or ghrA

4. Glycolate dehydrogenase (NADP), EC 1.1.1.79
   Glyoxylate + H+ + Nicotinamide adenine dinucleotide phosphate - reduced → Glycolate + Nicotinamide adenine dinucleotide phosphate  (cytosol)
   Genes: ghrA or ghrB